MNXR187214: molybdopterin synthase sulfurtransferase

Reaction: a carboxy-adenylated [small subunit of molybdopterin synthase] + C15812 + a reduced two electron carrier = a thiocarboxylated [small subunit of molybdopterin synthase] + an [L-cysteine desulfurase] + AMP + Acceptor
Not balanced or not checked.
Compounds:
- a carboxy-adenylated [small subunit of molybdopterin synthase] (MNXM10882; metacycM:Carboxyadenylated-MPT-synthases), C14H18N7O9P*, charge -1, SMILES [*]NCC(=O)NCC(=O)OP(=O)([O-])OC[C@H]1O[C@@H](N2C=NC3=C(N)N=CN=C32)[C@H](O)[C@@H]1O
- C15812 (MNXM163766; seedM:cpd14548)
- a reduced two electron carrier (MNXM36; metacycM:Donor-H2), H4*, charge 0, SMILES [H][*]([H])([H])[H]
- a thiocarboxylated [small subunit of molybdopterin synthase] (MNXM13032; metacycM:Thiocarboxylated-MPT-synthases), C4H7N2O2S*, charge 0, SMILES [*]NCC(=O)NCC(=O)S
- an [L-cysteine desulfurase] (MNXM6308; metacycM:L-Cysteine-Desulfurases), C3H5NOS*2, charge 0, SMILES [*]N[C@@H](CS)C([*])=O
- AMP (MNXM728294; chebi:456215), C10H12N5O7P, charge -2, SMILES NC1=NC=NC2=C1N=CN2[C@@H]1O[C@H](COP(=O)([O-])[O-])[C@@H](O)[C@H]1O
- Acceptor (MNXM8975; keggC:C00028)
EC numbers: 2.8.1.11 (molybdopterin synthase sulfurtransferase)

The same reaction in each source database:
- ModelSEED rxn47008: C15812 + Carboxyadenylated-MPT-synthases + Donor-H2 = AMP + H+ + Acceptor + L-Cysteine-Desulfurases + Thiocarboxylated-MPT-synthases
